Regulator: NR2C1 (nuclear receptor subfamily 2 group C member 1)
Species: Homo sapiens
Database: CollecTRI2
Regulator class: DNA-binding transcription factor
Content: signed links from curated resources and from text mining of abstracts (ExTRI2); counts in brackets are statements of an increase or a decrease

Activated targets (6):
- ALDOA (aldolase, fructose-bisphosphate A): GEREDB; PMID 9196064
- CNTFR (ciliary neurotrophic factor receptor): ExTRI2; PMID 9694834
- CYP2E1 (cytochrome P450 family 2 subfamily E member 1): ExTRI2; PMID 23871054
- MYC (MYC proto-oncogene, bHLH transcription factor): ExTRI2, GEREDB (2 up, 0 down); PMID 17389641
- POU5F1 (POU class 5 homeobox 1): ExTRI2, NTNU Curated (5 up, 2 down); PMID 19131575, 18682553, 17187077, 27075724, 19204783
- RARB (retinoic acid receptor beta): ExTRI2, GEREDB, NTNU Curated (2 up, 2 down); PMID 10766818, 11463856, 16130175

Repressed targets (23):
- GPT (glutamic--pyruvic transaminase): ExTRI2; PMID 23871054
- HRH1 (histamine receptor H1): GEREDB; PMID 10391141
- HBG1 (hemoglobin subunit gamma 1): ExTRI2 (1 up, 5 down); PMID 22042865, 30463901, 25561507, 17431400, 12093744
- AR (androgen receptor): ExTRI2; PMID 12949936
- ESR1 (estrogen receptor 1): ExTRI2 (0 up, 3 down); PMID 12093804
- TXNRD2 (thioredoxin reductase 2): ExTRI2; PMID 7473307
- NOS2 (nitric oxide synthase 2): ExTRI2 (0 up, 2 down); PMID 23495748, 23871054
- NANOG (Nanog homeobox): ExTRI2, GEREDB, NTNU Curated (2 up, 1 down); PMID 19131575, 27075724
- HBB (hemoglobin subunit beta): ExTRI2; PMID 17431400
- PTGS2 (prostaglandin-endoperoxide synthase 2): ExTRI2 (0 up, 2 down); PMID 23871054, 23495748
- HBE1 (hemoglobin subunit epsilon 1): ExTRI2 (0 up, 3 down); PMID 22042865, 17431400, 30463901
- KLK3 (kallikrein related peptidase 3): ExTRI2, NTNU Curated (0 up, 2 down); PMID 12949936
- PPARA (peroxisome proliferator activated receptor alpha): ExTRI2; PMID 12615366
- GATA1 (GATA binding protein 1): ExTRI2, NTNU Curated (1 up, 5 down); PMID 17974920
- CAT (catalase): ExTRI2; PMID 9879671
- GLB1 (galactosidase beta 1): ExTRI2; PMID 12052874
- ESR2 (estrogen receptor 2): ExTRI2; PMID 23129017
- TRH (thyrotropin releasing hormone): ExTRI2; PMID 15225659, 6552249
- SLC17A5 (solute carrier family 17 member 5): ExTRI2; PMID 23871054
- IL1B (interleukin 1 beta): ExTRI2; PMID 23495748
- CRABP1 (cellular retinoic acid binding protein 1): ExTRI2, NTNU Curated (0 up, 2 down); PMID 9369481
- TNF (tumor necrosis factor): ExTRI2; PMID 23495748
- EPO (erythropoietin): HTRI, NTNU Curated; PMID 7891708, 8626614

Targets with no sign in the literature, given a negative sign by the database's default rules (4):
- AGT (angiotensinogen): NTNU Curated; PMID 10221773
- RAD51 (RAD51 recombinase): ExTRI2; PMID 37919288
- PCK2 (phosphoenolpyruvate carboxykinase 2, mitochondrial): ExTRI2; PMID 27075724
- SATB2 (SATB homeobox 2): ExTRI2; PMID 28551284
